Pathway: methylglyoxal degradation
Organism: Methylobacterium sp. (strain 4-46)

Class: Secondary metabolite metabolism

Sub-pathway: (R)-lactate from methylglyoxal
Step 2 of 2: Hydroxyacylglutathione hydrolase, gene gloB (M446_2063), UniProt B0UBD0, EC 3.1.2.6
  an S-(2-hydroxyacyl)glutathione + H2O = a 2-hydroxy carboxylate + glutathione + H(+) [RHEA:21864]
  Cofactors: Zn(2+)
  Function: Thiolesterase that catalyzes the hydrolysis of S-D-lactoyl-glutathione to form glutathione and D-lactic acid.
  Evidence for the pathway: by sequence model
